MNXR102945: Phospholipid: diacylglycerol acyltransferase (18:1(9Z))

Reaction: 1-octadec-9-enoyl-sn-glycerol 3-phosphate (MNXM145555) + Triacylglycerol (18:1(11Z)/18:1(9Z)/18:1(9Z)) (MNXM728169) = 1,2-Diacyl-sn-glycerol (1-(11Z)-octadecenoyl,2-(9Z)-octadecenoyl, 18:1(11Z)/18:1(9Z)) (MNXM145566) + 1,2-di-(9Z)-octadecenoyl-sn-glycerol 3-phosphate (MNXM145676)
Not balanced or not checked.

The same reaction in each source database:
- BiGG PLDAGAT18111Z1819Z1819Z4 (Phospholipid: diacylglycerol acyltransferase (18:1(9Z))): 1-octadec-9-enoyl-sn-glycerol 3-phosphate + Triacylglycerol (18:1(11Z)/18:1(9Z)/18:1(9Z)) = 1,2-Diacyl-sn-glycerol (1-(11Z)-octadecenoyl,2-(9Z)-octadecenoyl, 18:1(11Z)/18:1(9Z)) + 1,2-di-(9Z)-octadecenoyl-sn-glycerol 3-phosphate
